Regulon: NagR regulon
Species: Streptococcus mitis B6
Database: RegPrecise 3
Biological process: N-acetylglucosamine utilization
Effector: N-acetylglucosamine-6-phosphate
Regulator family: GntR/Others
Regulator locus tag: smi_1343
Regulog: NagR - Streptococcaceae
Regulator type: Transcription factor
Regulation mode: repressor
Size: 3 genes in 3 operons
Method: comparative genomics reconstruction; positions are relative to the first gene's start codon

Regulated operons:
Operon nagB
  Site: AAATTGGTCTATACCATATA at -51 (score 6.5)
  nagB (smi_0714): Glucosamine-6-phosphate deaminase (EC 3.5.99.6)
Operon nagA
  Site: AAATAGGTCTATACCATTTA at -95 (score 6.4)
  nagA (smi_0202): N-acetylglucosamine-6-phosphate deacetylase (EC 3.5.1.25)
Operon glmS
  Sites: AATTTGAACTATACCAATTT at -136 (score 5.8); AAACAAGTATATACTGTTTT at -96 (score 4.9); GAATTAGACTATACCAATTT at -57 (score 5.9)
  glmS (smi_1850): Glucosamine--fructose-6-phosphate aminotransferase [isomerizing] (EC 2.6.1.16)
